Relations of Homo sapiens TRIB1 in Comparative Toxicogenomics Database, through Pathway Commons
This database curates links between chemicals and genes. Its gene-to-gene pairs are inferred by rule, often only because both genes are linked to the same chemical, so the cited papers may not show a direct effect.

TRIB1 catalyses a step that precedes the step catalysed by AGT [PMID 16003179, 24097064]; LPL [PMID 15910848, 24097064]; PPARD [PMID 24097064, 29289645].
TRIB1 changes the state of GHRL [PMID 15998659, 24097064]; PPY [PMID 15998659, 24097064]; PYY [PMID 15998659, 24097064].
TRIB1 controls production of triglyceride [PMID 24097064].
TRIB1 has its expression controlled by ESR2 [PMID 19059307, 20404318]; INS [PMID 28628672]; NOG [PMID 27188386].
TRIB1 is affected by (-)-epigallocatechin 3-gallate [PMID 22079256]; 1-fluoro-2,4-dinitrobenzene [PMID 23999411]; 17beta-estradiol [PMID 19167446, 20106945, 20404318, 31614463, 32145629]; 2,2',4,4'-Tetrabromodiphenyl ether [PMID 19095052]; 2,3,7,8-tetrachlorodibenzodioxine [PMID 19933214, 21632981, 33387578]; 2-palmitoylglycerol [PMID 37199045]; 3-isobutyl-1-methyl-7H-xanthine [PMID 28628672]; 4-(ethoxymethylene)-2-phenyloxazol-5-one [PMID 23999411]; 5-azacytidine [PMID 19194470]; Aflatoxin B2 alpha [PMID 30157460]; Arsenic [PMID 25304211]; BKM120 [PMID 36139627]; Enterolactone [PMID 19167446]; Lactic Acid [PMID 30851411]; N-Nitrosopyrrolidine [PMID 32234424]; N-nitrosodimethylamine [PMID 17547211]; Silver [PMID 28959546]; Vincristine [PMID 23649840]; Zinc deficiency [PMID 18593933]; acrolein [PMID 32699268]; acrylamide [PMID 30807115, 32763439]; aflatoxin B1 [PMID 19770486, 20106945, 21641981, 30157460, 33354967]; all-trans-retinoic acid [PMID 15498508, 23724009, 33167477]; alpha-pinene [PMID 32699268]; antimycin A [PMID 33512557].
TRIB1 is affected by arsenite(3-) [PMID 23974009]; atrazine [PMID 22378314, 31315571, 36841081]; azathioprine [PMID 22623647]; benzo[a]pyrene [PMID 20064835, 21632981, 22316170, 26238291, 27901495, 32234424]; benzo[a]pyrene diol epoxide I [PMID 26238291]; bisphenol A [PMID 28628672, 30903817]; butan-1-ol [PMID 29432896]; cadmium atom [PMID 24376830]; calcitriol [PMID 16002434]; cannabidiol [PMID 33244087]; chloropicrin [PMID 26352163]; cisplatin [PMID 27392435, 27594783]; cobalt dichloride [PMID 19320972]; copper(II) sulfate [PMID 19549813]; coumestrol [PMID 19167446]; crocidolite asbestos [PMID 17331233, 18687144]; cyclosporin A [PMID 20106945, 21632981, 25562108]; deguelin [PMID 33512557]; dexamethasone [PMID 28628672]; diethyl maleate [PMID 33545341]; dorsomorphin [PMID 27188386]; doxorubicin [PMID 29803840]; ethyl methanesulfonate [PMID 23649840]; formaldehyde [PMID 17938736, 27664576]; hydrogen peroxide [PMID 20044591].
TRIB1 is affected by hydroquinone [PMID 31256213]; indometacin [PMID 28628672]; irinotecan [PMID 18927307]; leflunomide [PMID 28988120]; melphalan [PMID 22363485]; methotrexate [PMID 24449571]; methyl methanesulfonate [PMID 23649840]; methylisothiazolinone [PMID 31629900]; naphthoquinone [PMID 23811387]; nickel dichloride [PMID 17547211]; ozone [PMID 32699268]; paracetamol [PMID 29067470]; perfluorooctanoic acid [PMID 36326898]; phenobarbital [PMID 19159669]; phenol [PMID 17547211]; phenylmercury acetate [PMID 26272509, 27188386]; potassium chromate [PMID 22079256]; raloxifene hydrochloride [PMID 19059307]; rigosertib [PMID 22351695]; silicon dioxide [PMID 34973136]; sodium arsenite [PMID 34032870]; sotorasib [PMID 36139627]; sunitinib [PMID 31533062]; tamibarotene [PMID 15498508]; tamoxifen [PMID 19059307].
TRIB1 is affected by temozolomide [PMID 31758290]; tert-butyl hydroperoxide [PMID 15336504]; thapsigargin [PMID 29453283]; torcetrapib [PMID 23228038]; trametinib [PMID 36139627]; trichostatin A [PMID 24935251, 26272509, 27188386]; triclosan [PMID 29596926, 30510588]; urethane [PMID 28818685]; valproic acid [PMID 17292431, 19136453, 23179753, 25979313, 26272509, 27188386]; volatile organic compound [PMID 32699268]; vorinostat [PMID 27188386].